Reaction: GMP (MNXM1101285) + adenosine (MNXM1105760) + H(+) (MNXM1) = 5'-ApG-3' (MNXM166892) + H2O (WATER)
Mass and charge balanced.
Compounds:
- GMP (MNXM1101285; chebi:58115), C10H12N5O8P, charge -2, SMILES NC1=NC2=C(N=CN2[C@@H]2O[C@H](COP(=O)([O-])[O-])[C@@H](O)[C@H]2O)C(=O)N1
- adenosine (MNXM1105760; chebi:16335), C10H13N5O4, charge 0, SMILES NC1=NC=NC2=C1N=CN2[C@@H]1O[C@H](CO)[C@@H](O)[C@H]1O
- H(+) (MNXM1; mnx:PROTON), H, charge 1, SMILES [H+]
- 5'-ApG-3' (MNXM166892; chebi:142753), C20H24N10O11P, charge -1, SMILES NC1=NC2=C(N=CN2[C@@H]2O[C@H](COP(=O)([O-])O[C@H]3[C@@H](O)[C@H](N4C=NC5=C4N=CN=C5N)O[C@@H]3CO)[C@@H](O)[C@H]2O)C(=O)N1
- H2O (WATER; mnx:WATER), H2O, charge 0, SMILES [H]O[H]

The same reaction in each source database:
- SABIO-RK: H2O + Adenylyl-3',5'-guanosine = GMP + Adenosine

Names: phosphodiesterase I
EC numbers: 3.1.4.1 (phosphodiesterase I)
Source identifiers: SABIO-RK 11641
MetaNetX MNXR130671
